Enzyme class EC 1.10.1.-: Oxidoreductases > Acting on diphenols and related substances as donors > With NAD(+) or NADP(+) as acceptor

Members:

- EC 1.10.1.1: trans-acenaphthene-1,2-diol dehydrogenase. (+-)-trans-acenaphthene-1,2-diol + 2 NADP(+) = acenaphthene-1,2-dione + 2 NADPH + 2 H(+)
